ZGRF1: pathway-derived functional interactions
Reactome functional interaction network. Organism: Homo sapiens.

ZGRF1 is acted on by [expression control] BCL3.